A compound

[Reactions]
- this compound <=> DNA adenine + H2O (R02960, EC 4.3.2.4)

The compound described above: DNA 4,6-diamino-5-formamidopyrimidine
KEGG compound C04381
